Relations of Homo sapiens NOL10 in Comparative Toxicogenomics Database, through Pathway Commons
This database curates links between chemicals and genes. Its gene-to-gene pairs are inferred by rule, often only because both genes are linked to the same chemical, so the cited papers may not show a direct effect.

NOL10 has its expression controlled by TP53 [PMID 19946333].
NOL10 is affected by (+)-catechin [PMID 24763279]; 17beta-estradiol [PMID 31614463]; Aflatoxin B2 alpha [PMID 30157460]; Resveratrol [PMID 23557933]; acrolein [PMID 32699268]; all-trans-retinoic acid [PMID 33167477]; alpha phellandrene [PMID 25075043]; alpha-pinene [PMID 32699268]; aristolochic acid A [PMID 33212167]; atrazine [PMID 22378314]; benzo[a]pyrene [PMID 27901495]; benzo[e]pyrene [PMID 30157460]; diethylstilbestrol [PMID 36621641]; doxorubicin [PMID 29803840]; erlotinib hydrochloride [PMID 27720938]; ethyl methanesulfonate [PMID 23649840]; methapyrilene [PMID 30157460]; methyl methanesulfonate [PMID 23649840]; ozone [PMID 32699268]; paracetamol [PMID 21420995]; ribonucleotide; silicon dioxide [PMID 25895662]; sunitinib [PMID 31533062]; valproic acid [PMID 25979313]; volatile organic compound [PMID 32699268].